Tetrabenazine
Bos taurus, Comparative Toxicogenomics Database, MeSH D013747

Tetrabenazine results in increased expression of mRNA:
- PENK, PNMT, TH (PMID 1970506)

Tetrabenazine results in increased expression of protein alternative form:
- PENK (PMID 3668539)

Tetrabenazine results in decreased expression of mRNA:
- PNMT (PMID 1970506)

Interactions in context:
- Alpha-Amanitin inhibits the reaction [Tetrabenazine results in increased expression of PENK mRNA] (PMID 1970506)
- Cycloheximide inhibits the reaction [Tetrabenazine results in increased expression of PENK mRNA] (PMID 1970506)
- Alpha-Amanitin inhibits the reaction [Tetrabenazine results in increased expression of TH mRNA] (PMID 1970506)
